CPD-20938 (cpd37224) in ModelSEED biochemistry

formula C62H88CoN13O14PR, charge 0; SMILES [*][Co-3]1234[N]5C6=C(C)C7=[N+]1C(=CC1=[N+]2C(=C(C)C2=[N+]3[C@@](C)([C@H]5[C@H](CC(N)=O)[C@@]6(C)CCC(=O)NC[C@@H](C)OP(=O)([O-])O[C@H]3[C@@H](O)[C@H](O[C@@H]3CO)n3c[n+]4c4cc(C)c(C)cc43)[C@@](C)(CC(N)=O)[C@@H]2CCC(N)=O)[C@@](C)(CC(N)=O)[C@@H]1CCC(N)=O)C(C)(C)[C@@H]7CCC(N)=O

Synonyms: an R-cob(III)alamin; an alkylcobalamin

MetaCyc CPD-20938; ChEBI 140785

Formed in:
- H2O [inside] + ATP [inside] + CPD-20938 [outside] => ADP [inside] + Phosphate [inside] + H+ [inside] + CPD-20938 [inside] (rxn49169)
- CPD-20938 [inside] <=> CPD-20938 [outside] (rxn50100)
Consumed in:
- GSH + RH + CPD-20938 <=> H+ + R-S-Glutathione (rxn44925, EC 2.5.1.cf)
- GSH + CPD-20938 + apo-[alkylcobalamin reductase] <=> H+ + R-S-Glutathione + cob(I)alamin-[alkylcobalamin reductase] (rxn51235)